ELP4: pathway-derived functional interactions
Reactome functional interaction network. Organism: Homo sapiens.

ELP4 acts on [catalysis] H4C1.
ELP4 is acted on by [expression control] FOS.
ELP4 is functionally linked, without direction, to [same complex] ELP1, ELP2, ELP3, ELP5, ELP6.